# MCM complex

Organism: Mus musculus
Source: CORUM
Purification: coimmunoprecipitation;  two hybrid
Reference: PMID 12614612

Subunits (6):
- Mcm2 (minichromosome maintenance complex component 2): DNA replication licensing factor MCM2 
- Mcm3 (minichromosome maintenance complex component 3): DNA replication licensing factor MCM3 
- Mcm4 (minichromosome maintenance complex component 4): DNA replication licensing factor MCM4 
- Mcm5 (minichromosome maintenance complex component 5): DNA replication licensing factor MCM5 
- Mcm6 (minichromosome maintenance complex component 6): DNA replication licensing factor MCM6 
- Mcm7 (minichromosome maintenance complex component 7): DNA replication licensing factor MCM7

Functions: DNA replication; meiotic nuclear division; ATP binding; chromosome
